Curated chemical-gene interactions, Comparative Toxicogenomics Database
Organism: organism not stated

The compound results in decreased activity of protein:
- CYP3A4 (PMID 11274899)
- KCNH2 (PMID 12052668)

Interactions in context:
- Clarithromycin inhibits the reaction [CYP3A4 protein results in increased degradation of the compound] (PMID 9292575)
- CYP3A4 protein results in increased degradation of the compound (PMID 9545159)
- CYP3A4 protein results in increased metabolism of the compound (PMID 12052668)
- the compound binds to and results in increased activity of HTR4 protein (PMID 15115163, 18948374)
- the compound inhibits the reaction [KCNH2 protein results in increased transport of Thallium] (PMID 20208034)

Compound: Cisapride (MeSH D020117)
